Pathway figure: Model for the regulatory mechanism of CTRP6 on the ectopic lipogenesis in C2C12 cells
Paper: Lipogenesis in myoblasts and its regulation of CTRP6 by AdipoR1/Erk/PPARγ signaling pathway. Wenjing Wu, et al. Acta Biochim Biophys Sin (Shanghai). 2016 Jun;48(6):509-519. PMC4913523, F7
Candidate Homo sapiens genes, from OCR of the figure and alias matching: MAPK1, ADIPOR1, C1QTNF6, MAPK3
